Reaction: H(+) (MNXM1) + 5beta-cholestane-3alpha,7alpha,12alpha-triol (MNXM730486) + O2 (MNXM735438) + NADPH (MNXM738702) = NADP(+) (MNXM5) + 5beta-cholestane-3alpha,7alpha,12alpha,25-tetrol (MNXM733636) + H2O (WATER)
Mass and charge balanced.
Compounds:
- H(+) (MNXM1; mnx:PROTON), H, charge 1, SMILES [H+]
- 5beta-cholestane-3alpha,7alpha,12alpha-triol (MNXM730486; chebi:16496), C27H48O3, charge 0, SMILES CC(C)CCC[C@@H](C)[C@H]1CC[C@H]2[C@@H]3[C@H](O)C[C@@H]4C[C@H](O)CC[C@]4(C)[C@H]3C[C@H](O)[C@]12C
- O2 (MNXM735438; chebi:15379), O2, charge 0, SMILES O=O
- NADPH (MNXM738702; chebi:57783), C21H26N7O17P3, charge -4, SMILES NC(=O)C1=CN([C@@H]2O[C@H](COP(=O)([O-])OP(=O)([O-])OC[C@H]3O[C@@H](N4C=NC5=C4N=CN=C5N)[C@H](OP(=O)([O-])[O-])[C@@H]3O)[C@@H](O)[C@H]2O)C=CC1
- NADP(+) (MNXM5; chebi:58349), C21H25N7O17P3, charge -3, SMILES NC(=O)C1=CC=C[N+]([C@@H]2O[C@H](COP(=O)([O-])OP(=O)([O-])OC[C@H]3O[C@@H](N4C=NC5=C4N=CN=C5N)[C@H](OP(=O)([O-])[O-])[C@@H]3O)[C@@H](O)[C@H]2O)=C1
- 5beta-cholestane-3alpha,7alpha,12alpha,25-tetrol (MNXM733636; biggM:CE1272), C27H48O4, charge 0, SMILES C[C@H](CCCC(C)(C)O)[C@H]1CC[C@H]2[C@@H]3C(O)CC4CC(O)CC[C@]4(C)[C@H]3CC(O)[C@]12C
- H2O (WATER; mnx:WATER), H2O, charge 0, SMILES [H]O[H]

The same reaction in each source database:
- BiGG: H2O H2O + Nicotinamide adenine dinucleotide phosphate + 5beta-cholestane-3alpha,7alpha,12alpha,25-tetrol = H+ + Nicotinamide adenine dinucleotide phosphate - reduced + O2 O2 + 3alpha,7alpha,12alpha-Trihydroxy-5beta-cholestane
- VMH: O2 + h + Nicotinamide adenine dinucleotide phosphate - reduced + 5beta-cholestane-3alpha,7alpha,12alpha-triol => Water + Nicotinamide adenine dinucleotide phosphate + 5beta-cholestane-3alpha,7alpha,12alpha,25-tetrol

Names: RE1806

Source identifiers: BiGG RE1806C, BiGG RE1806R, VMH RE1806C, VMH RE1806R
MetaNetX MNXR103541
